Automatic matches of the figure's words to Homo sapiens gene names (unchecked): NKX2-5, GATA4, GATA2, ISL1

Caption: The ES-EB system has made possible the identification of multipotent progenitors for both hemato-vascular and cardio-vascular derivatives. As indicated in the schematic, pluripotent Oct4+ ES cells commit to an early bipotential germ layer phenotype called mesendoderm that is brachyury (Bry) positive. The initial Flk1/Vegf receptor positive cells that emerge (Flk+) generate tri-potential hemangioblasts (Hgb) that are capable of generateing hematopoietic (HM), endothelial (EN), and smooth muscle (SM) cells, which are Gata2, CD31, or smooth muscle actin (Sma) positive, respectively. Subsequently, a second wave of Bry+/Flk+ cells gives rise to a distint cardio-vascular progenitor (CVP) that can generate EN or a more restricted Nkx2.5+ and cKit+ bipotential CVP. The latter is capable of generating CM or SM progenitors. Canonical Wnt signaling acting through beta-catenin (Wnt/beta-cat, dashed lines), functions throughout these transitions enhancing both early Hgb and CVP devlelopment, and in both cases subsequently repressing their generation. In the case of the CVP, endoderm that develops in association with the precardiac mesoderm expresses antagonists of this Wnt/beta-cat pathway and thereby induces cardiogenesis. The Hemato-vascular studies are primarily from G. Keller and colleagues, while the identification of CVPs is described in the text.
Paper: Embryonic Stem Cells as a Model for Cardiac Development and Disease. Todd Evans. Drug Discov Today Dis Models. ;5(3):147-155. PMC2729932, Fig. 2
Pathway figure: ES-EB system has made possible the identification of multipotent progenitors for both hemato-vascular and cardio-vascular derivatives
